Possible Homo sapiens genes, matched automatically to the figure's text: MTHFR, MTRR, MTR, BHMT, PEMT

Caption: Illustration of the one-carbon metabolism (1CM) pathway and choline derivatives. The 1CM pathway is divided into the folate cycle, methionine cycle, and the choline pathway. The choline derivatives acetylcholine (Ach) and trimethylamine oxide (TMAO), and the endogenous choline synthesis pathway, catalyzed by phosphatidylethanolamine methyltransferase (PEMT), are also shown. THF = tetrahydrofolate; 5MTHF = 5-methyl-tetrahydrofolate; MTHFR = methylenetetrahydrofolate reductase; MTR = methionine synthase; MTRR = methionine synthase reductase; SAM = s-adenosylmethionine; SAH = s-adenosylhomocysteine; Hcy = homocysteine; DMG = dimethylglycine; BHMT = betaine homocysteine methyltransferase.
Paper: Prenatal Choline Supplementation Alters One Carbon Metabolites in a Rat Model of Periconceptional Alcohol Exposure. Sarah E. Steane, et al. Nutrients. 2022 May;14(9):1874. PMC9100923, F1
Pathway figure: Prenatal Choline Supplementation Alters One Carbon Metabolites in a Rat Model of Periconceptional Alcohol Exposure
